centrosomal protein CEP152
KEGG ortholog K16728
Symbol: CEP152, ASL

Diseases
  Primary microcephaly (H00269)
  Seckel syndrome (H00992)

Functional classification
  KEGG Orthology (KO) > Brite Hierarchies > Protein families: genetic information processing > Chromosome and associated proteins
  Chromosome and associated proteins > Eukaryotic type > Centrosome formation proteins > Centrosome duplication proteins > Centriole replication proteins

Genes in model organisms
  Homo sapiens (human): CEP152
  Mus musculus (house mouse): Cep152
  Drosophila melanogaster (fruit fly): asl
  Rattus norvegicus (rat): Cep152
  Danio rerio (zebrafish): cep152

References
  Cizmecioglu O et al. Cep152 acts as a scaffold for recruitment of Plk4 and CPAP to the centrosome. J Cell Biol 191:731-9 (2010) PMID:21059844
